Pathway figure: Current model for VirS/VirR:Agr-like QSS regulation of toxin production: AgrD is transcribed from the agr operon and then processed to a 5-mer thiolactone ring and secreted by, at minimum, AgrB
Paper: Milestones in Clostridium perfringens research since 1995. Bruce A. McClane, et al. Anaerobe. 2025 Dec;96(NA). PMC12828898, F3

Caption: Current model for VirS/VirR:Agr-like QSS regulation of toxin production: AgrD is transcribed from the agr operon and then processed to a 5-mer thiolactone ring and secreted by, at minimum, AgrB. This AIP then binds to VirS which leads to VirS activation by autophosphorylation; this activation then allows VirS to phosphorylate the VirR transcriptional regulator. VirR ~ P then binds to VirR boxes in the promoter regions of the pfoA, cpb and netB genes, increasing production of PFO, CPB and NetB. VirR ~ P also binds to VirR boxes upstream of the vrr gene, leading to transcription of VR-RNA. This RNA increases levels of cpa and cpb2 mRNA, boosting production of CPA and CPB2. Other regulators such as EutV/EutW can impact transcription of virS/virR and the agr operon to affect toxin production, although the precise pathway is not yet clear [42]. Updated from Ref. [1]
